iECIAI1_1343: Aromatic Acid Breakdown
Organism: Escherichia coli IAI1
16 reactions and 17 genes.
The model file names no subsystems; reactions are grouped by the subsystem or pathway that their identifiers have in BiGG, VMH, KEGG or MetaCyc, so a group may be only a fragment of its pathway.

reaction | equation | compartment | EC | gene rule | PMID
PACt1: Phenylacetic acid transport via outer membrane porin | Phenylacetic acid [extracellular space] <=> Phenylacetic acid [periplasm] | several | - | phoE or ompF or ompN or ompC | -
3HOXPACt2pp: HPA permease | 3 Hydroxyphenylacetic acid C8H8O3 [periplasm] + H+ [periplasm] => 3 Hydroxyphenylacetic acid C8H8O3 [cytosol] + H+ [cytosol] | several | - | ECIAI1_4569 | -
3HPAOX: HPA monooxygenase | 3 Hydroxyphenylacetic acid C8H8O3 + H+ + NADH + O2 => 3-4-Dihydroxyphenylacetate + H2O + NAD+ | cytosol | 1.14.14.9, 1.14.13.3 | hpaC and hpaB | -
OPETDC: OPET decarboxylase | 5-Carboxy-2-oxohept-3-enedioate => 2-Hydroxyhepta-2-4-dienedioate + CO2 | cytosol | - | hpaG | -
3NTYROXDApp: 3 Nitrotyramine oxygen oxidoreductase deaminating  flavin containing   periplasm | 3 Nitrotyramine C8H15N2 + H2O + O2 => 4 Hydroxy 3 Nitro Phenylacetaldehyde C8H11NO + Hydrogen peroxide + Ammonium | periplasm | - | tynA | -
34PHACTE: Phenylacetyl CoA thioesterase | 3 4 Dihydroxyphenylacetyl CoA C29H42N7O19P3S + H2O => 3,4-Dihydroxyphenylacetaldehyde + CoA | cytosol | - | paaI | -
34DHALDD: Aldehyde dehydrogenase  3 4 dihydroxyphenylacetaldehyde  NAD | 3,4-Dihydroxyphenylacetaldehyde + H2O + NAD+ => 3-4-Dihydroxyphenylacetate + 2 H+ + NADH | cytosol | 1.2.1.5, 1.2.1.29, 1.2.1.3 | feaB | -
4HALDD: Aldehyde dehydrogenase  4 hydroxyphenylacetaldehyde  NAD | 4-Hydroxyphenylacetaldehyde + H2O + NAD+ => 4-Hydroxyphenylacetate + 2 H+ + NADH | cytosol | 1.2.1.53 | feaB | -
35PHACTE: Phenylacetyl CoA thioesterase | 3 5 Dihydroxyphenylacetyl CoA C29H42N7O19P3S + H2O => 3 5 Dihydroxyphenylacetic acid C8H8O4 + CoA | cytosol | - | paaI | -
PHACTE: Phenylacetyl CoA thioesterase | H2O + Phenylacetyl-CoA => CoA + Phenylacetic acid | cytosol | 3.1.2.23, 3.1.2.-, 3.1.2.20 | paaI | -
4H3NALDD: Aldehyde dehydrogenase  4 hydroxy 3 nitrophenylacetaldehyde  NAD | 4 Hydroxy 3 Nitro Phenylacetaldehyde C8H11NO + H2O + NAD+ => 4 Hydroxy 3 Nitro Phenylacetic acid C8H10NO2 + 2 H+ + NADH | cytosol | - | feaB | -
4H3NPACAM: 4 hydroxy 3 nitrophenylacetate amidase | 4 Hydroxy 3 Nitro Phenylacetic acid C8H10NO2 + H2O => 4-Hydroxyphenylacetate + Ammonium | cytosol | - | ECIAI1_4561 | -
4PHACTE: Phenylacetyl CoA thioesterase | H2O + 4 Hydroxyphenylacetyl CoA C29H42N7O18P3S => 4-Hydroxyphenylacetate + CoA | cytosol | 3.1.2.20 | paaI | -
2PHACTE: Phenylacetyl CoA thioesterase | 2 Hydroxyphenylacetyl CoA C29H42N7O18P3S + H2O => 2-Hydroxyphenylacetate + CoA | cytosol | - | paaI | -
3PHACTE: Phenylacetyl CoA thioesterase | 3 Hydroxyphenylacetyl CoA C29H42N7O18P3S + H2O => 3 Hydroxyphenylacetic acid C8H8O3 + CoA | cytosol | 3.1.2.23, 3.1.2.20 | paaI | -
3PHACOAOR: Phenylacetyl CoA oxygenase/reductase | Hydrogen + O2 + Phenylacetyl-CoA => 2 3 Dihydroxy 2 3 dihydrophenylacetyl CoA C29H40N7O19P3S | cytosol | - | (paaA and paaB and paaC and paaD and paaJ) or (paaA and paaB and paaC and paaD) | -

Genes: phoE, ompF, ompN, ompC, ECIAI1_4569, hpaC, hpaB, hpaG, tynA, paaI, feaB, paaA, paaB, paaC, paaD, paaJ, ECIAI1_4561